Glutamate metabolism

Organism: Cryptosporidium hominis TU502
Source: Library of Apicomplexan Metabolic Pathways (LAMP)

Glutamate and glutamine are non-essential amino acids in both Toxoplasma gondii and Plasmodium falciparum as in humans, whereas glutamate is an essential amino acid utilised from host in Cryptosporidium species. This is because the 2-oxoglutarate, the TCA cycle intermediate required for glutamate synthesis cannot be synthesised as the TCA cycle enzymes are missing in most of Cryptosporidium species. Although Cryptosporidium muris possess TCA cycle, the enzymes glutamate dehydrogenase and aspartate transaminase involved in glutamate synthesis are absent in the Cryptosporidum species. The ecological niches of gastric glands of stomach for C. muris and epithelial cells of small intestine for Cryptosporidium parvum and Cryptosporidium hominis provide them with the advantage of their ability to fulfil amino acid requirements from the host. These species possess the enzyme, glutamate-ammonia ligase and therefore can de novo synthesise glutamine. Cryptosporidia possess the capability to de novo synthesise proline from glutamate as in humans and in T. gondii [1]. The genes for all the enzymes involved in this process are present in C. hominis gene models.
List of genes annotated as tRNA-Glu in C. hominis genome
List of genes annotated as tRNA-Gln in C. hominis genome

Sources and fates of metabolites:
- substrate D-Fructose-6P, from Glycolysis
- product Glucosamine-6P, used in Aminosugars metabolism
- substrate L-Proline, from Proline metabolism

Enzymes:
- Glutamate-5-semialdehyde dehydrogenase; EC Number: 1.2.1.41; Gene id: Chro.70551
- Pyrroline-5-carboxylate reductase; EC Number: 1.5.1.2; Gene id: Chro.60426
- Glutaminyl-peptide cyclotransferase; EC Number: 2.3.2.5; Gene id: Chro.10089
- Hexosephosphate aminotransferase; EC Number: 2.6.1.16; Gene id: Chro.10420
- Glutamate 5-kinase; EC Number: 2.7.2.11; Gene id: Chro.20246
- Glutamyl-tRNA synthetase; EC Number: 6.1.1.17; Gene id: Chro.80098
- Glutaminyl-tRNA synthetase; EC Number: 6.1.1.18; Gene id: Chro.10244
- L-glutamate ammonia ligase; EC Number: 6.3.1.2; Gene id: Chro.60524
- other listed genes: Chro.trn024, Chro.trn029
- other listed genes: Chro.trn005, Chro.trn012
